Organism: Homo sapiens
Source: CollecTRI
Content: signed transcription factor to target gene interactions collected from curated and text-mined resources

Targets with no sign in the literature, counted as activated by default (1):
- CCNA2 (cyclin A2): ExTRI, NTNU curated; PMID 20531301

Transcription factor: BATF2 (basic leucine zipper ATF-like transcription factor 2)
